Curated chemical-gene interactions, Comparative Toxicogenomics Database
Organism: Homo sapiens

Interactions in context:
- the compound inhibits the reaction [Asbestos, Crocidolite promotes the reaction [CEBPB protein binds to IL6 promoter]] (PMID 9378980)
- the compound inhibits the reaction [Hydrogen Peroxide promotes the reaction [CEBPB protein binds to IL6 promoter]] (PMID 9378980)
- the compound inhibits the reaction [Anthralin results in increased expression of CXCL8 mRNA] (PMID 9628260)
- the compound inhibits the reaction [Anthralin results in increased expression of CXCL8 protein] (PMID 9628260)
- the compound inhibits the reaction [Asbestos, Crocidolite results in increased expression of CXCL8 mRNA] (PMID 8969274)
- the compound inhibits the reaction [Asbestos, Crocidolite results in increased secretion of CXCL8 protein] (PMID 10022265, 8969274)
- the compound inhibits the reaction [Cadmium Chloride results in increased expression of CXCL8 protein] (PMID 9707512)
- the compound inhibits the reaction [Coal Ash results in increased secretion of CXCL8 protein] (PMID 10688536)
- the compound inhibits the reaction [Hydrogen Peroxide results in increased expression of CXCL8 protein] (PMID 9707512)
- the compound inhibits the reaction [vanadium pentoxide results in increased expression of CXCL8 protein] (PMID 9707512)
- the compound inhibits the reaction [Asbestos, Crocidolite promotes the reaction [NFKB1 protein binds to IL6 promoter]] (PMID 10022265)
- the compound inhibits the reaction [Asbestos, Crocidolite promotes the reaction [RELA protein binds to IL6 promoter]] (PMID 10022265)
- the compound inhibits the reaction [Asbestos, Crocidolite results in increased secretion of IL6 protein] (PMID 10022265, 9378980)
- the compound inhibits the reaction [Hydrogen Peroxide promotes the reaction [NFKB1 protein binds to IL6 promoter]] (PMID 10022265)
- the compound inhibits the reaction [Hydrogen Peroxide promotes the reaction [RELA protein binds to IL6 promoter]] (PMID 10022265)
- the compound inhibits the reaction [Hydrogen Peroxide results in increased secretion of IL6 protein] (PMID 9378980)

Compound: tetramethylthiourea (MeSH C019107)
